Operon: glpD
Organism: Escherichia coli K-12 MG1655
Source: RegulonDB 14.5
Location: 3562013-3563518, forward strand
Promoter sequences: the transcription start is the capital letter

Genes in order:
1. glpD (b3426): aerobic glycerol 3-phosphate dehydrogenase

Transcription units:
- glpD, from promoter glpDp (sigma70), start -42 from glpD, sequence tcactctaaaatgttttttcaatgttacctaaagcgcgattctttgctaatatgttcgatAacgaacatttatgagcttta; activated by CRP-cyclic-AMP; repressed by GlpR. Unrated evidence, PMID 2403539.
